RHEA:34099: carboxynorspermidine decarboxylase

Enzyme classification: EC 4.1.1.96, carboxynorspermidine decarboxylase
Equation: carboxynorspermidine + H(+) = norspermidine + CO2
Left side:
- carboxynorspermidine [carboxynorspermidine(2+)]: CHEBI:65070; formula C7H19N3O2, charge 2; SMILES [NH3+]CCC[NH2+]CC[C@H]([NH3+])C(=O)[O-]
- H(+) [hydron]: CHEBI:15378; formula H, charge 1; SMILES [H+]
Right side:
- norspermidine [bis(3-azaniumylpropyl)azanium]: CHEBI:57920; formula C6H20N3, charge 3; SMILES [NH3+]CCC[NH2+]CCC[NH3+]
- CO2 [carbon dioxide]: CHEBI:16526; formula CO2, charge 0; SMILES O=C=O
Reaction SMILES (left to right): [NH3+]CCC[NH2+]CC[C@H]([NH3+])C(=O)[O-].[H+]>>[NH3+]CCC[NH2+]CCC[NH3+].O=C=O
Status: approved, chemically balanced.
Cross-references: MetaCyc RXN-9380; KEGG R09081

Enzymes curated in Swiss-Prot (6 proteins, 6 organisms):
- Campylobacter jejuni subsp. jejuni serotype O:6 (strain 81116 / NCTC 11828): nspC, Carboxynorspermidine/carboxyspermidine decarboxylase (A8FNH9; experimental; PMID:20534592)
- Vibrio alginolyticus: nspC, Carboxynorspermidine/carboxyspermidine decarboxylase (Q56575; experimental; PMID:1955861, PMID:7812450)
- Vibrio vulnificus (strain CMCP6): nspC, Carboxynorspermidine/carboxyspermidine decarboxylase (Q8D8D2; experimental; PMID:19196710)
- Herminiimonas arsenicoxydans: nspC, Carboxynorspermidine/carboxyspermidine decarboxylase (Q5QCP2; by similarity)
- Vibrio cholerae (strain MO10): nspC, Carboxynorspermidine/carboxyspermidine decarboxylase (C6YCI2; by similarity)
- Vibrio cholerae serotype O1 (strain ATCC 39315 / El Tor Inaba N16961): nspC, Carboxynorspermidine/carboxyspermidine decarboxylase (Q9KRL4; by similarity)

Literature: PMID:22025614, PMID:19196710, PMID:20534592
